# agonist
Organism: Homo sapiens
Source: CellChatDB, role

Members (8):
1. FST, GPC4, PORCN, RSPO1, RSPO2, RSPO3, RSPO4, THBS1